cyanophos
Homo sapiens, Comparative Toxicogenomics Database, MeSH C011428

Interactions in context:
- Dihydrotestosterone inhibits the reaction [cyanophos results in increased activity of AR protein] (PMID 15064155)
